One subsystem of  (BioModels MODEL2408040003), a genome-scale metabolic model of an unnamed organism: 7 reactions and 9 genes.

reaction | equation | compartment | EC | gene rule | PMID
acetylornithine deacetylase | H2O + N2 Acetyl L ornithine => Acetate + L_Ornithine | cytosol | 3.5.1.14, 3.5.1.16 | LdBPK_301440 or LdBPK_311130 or LdBPK_070430 or LdBPK_311840 or LdBPK_201730 | -
agmatinase | H2O + Agmatine => Urea + Putrescine | cytosol | 3.5.3.11 | LdBPK_230080 | -
glutamate 5-kinase | ATP + L_Glutamate => ADP + L Glutamate 5 phosphate | cytosol | 2.7.2.11 | LdBPK_262740 or LdBPK_323340 | -
glutamate-5-semialdehyde dehydrogenase | H + Nicotinamide adenine dinucleotide phosphate reduced + L Glutamate 5 phosphate <=> Phosphate + NADP+ + L Glutamate 5 semialdehyde | cytosol | - | LdBPK_323340 | -
Spontaneous reactions | L Glutamate 5 semialdehyde <=> H2O + H + 1 Pyrroline 5 carboxylate | cytosol | - | - | -
glutamate-5-semialdehyde dehydrogenase | H + Nicotinamide adenine dinucleotide phosphate reduced + L Glutamate 5 phosphate <=> NADP+ + L Glutamate 5 semialdehyde + Phosphate | mitochondria | - | LdBPK_020600 | -
Spontaneous reactions | L Glutamate 5 semialdehyde <=> H2O + H + 1 Pyrroline 5 carboxylate | mitochondria | - | - | -

Genes: LdBPK_301440, LdBPK_311130, LdBPK_070430, LdBPK_311840, LdBPK_201730, LdBPK_230080, LdBPK_262740, LdBPK_323340, LdBPK_020600

Subsystem: *Urea Cycle